Pathway: UMP biosynthesis via de novo pathway
Organism: Proteus mirabilis (strain HI4320)

Class: Pyrimidine metabolism

Sub-pathway: (S)-dihydroorotate from bicarbonate
Step 2 of 3: Aspartate carbamoyltransferase catalytic subunit, gene pyrB (PMI3455), UniProt B4F2M2, EC 2.1.3.2
  carbamoyl phosphate + L-aspartate = N-carbamoyl-L-aspartate + phosphate + H(+) [RHEA:20013]
  Function: Catalyzes the condensation of carbamoyl phosphate and aspartate to form carbamoyl aspartate and inorganic phosphate, the committed step in the de novo pyrimidine nucleotide biosynthesis pathway.
  Evidence for the pathway: by sequence model

Sub-pathway: orotate from (S)-dihydroorotate (quinone route)
Step 1 of 1: Dihydroorotate dehydrogenase (quinone), gene pyrD (PMI0771), UniProt B4EVC3, EC 1.3.5.2
  (S)-dihydroorotate + a quinone = orotate + a quinol [RHEA:30187]
  Cofactors: FMN
  Location: Cell membrane; Peripheral membrane protein
  Evidence for the pathway: by sequence model

Sub-pathway: UMP from orotate
Step 1 of 2: Orotate phosphoribosyltransferase, gene pyrE (PMI3152), UniProt B4F0W4, EC 2.4.2.10
  orotidine 5'-phosphate + diphosphate = orotate + 5-phospho-alpha-D-ribose 1-diphosphate [RHEA:10380]
  Cofactors: Mg(2+)
  Function: Catalyzes the transfer of a ribosyl phosphate group from 5-phosphoribose 1-diphosphate to orotate, leading to the formation of orotidine monophosphate (OMP).
  Evidence for the pathway: by sequence model
Step 2 of 2: Orotidine 5'-phosphate decarboxylase, gene pyrF (PMI1313), UniProt B4EW04, EC 4.1.1.23
  orotidine 5'-phosphate + H(+) = UMP + CO2 [RHEA:11596]
  Evidence for the pathway: by sequence model
